Relations of Homo sapiens AOC1 in HumanCyc, through Pathway Commons
Pathway Commons derived these pairs by rule from the database's reactions. Any PMIDs belong to those reactions, and may not test the pair.

AOC1 catalyses a step that follows the step catalysed by HDC [PMID 8144586, 8920635, 9653080, 10344773, 14466899, 15035803 and 1 more].
AOC1 catalyses a step that precedes the step catalysed by CAT [PMID 1657986, 2051998, 3111885, 7040832, 8144586, 8769411 and 19 more]; CPS1 [PMID 6249820, 7248316, 8144586]; EPX [PMID 2051998, 3111885, 8144586, 8920635, 9119395, 9131641 and 9 more]; GLUL [PMID 2051998, 3111885, 8144586, 8551033, 8920635, 9119395 and 10 more]; GMPR [PMID 8144586]; GMPR2 [PMID 8144586]; GNPDA1 [PMID 8144586]; GNPDA2 [PMID 8144586]; GPX1 [PMID 5549561, 8144586, 8204670]; GPX2 [PMID 2051998, 3111885, 8144586, 8428933, 8920635, 9119395 and 12 more]; GPX3 [PMID 3619451, 3668526, 3693360, 7040832, 8144586, 9639555 and 4 more]; GPX5 [PMID 3619451, 3693360, 8144586, 9639555, 18936159, 19219623 and 1 more]; GPX6 [PMID 3619451, 3693360, 7040832, 8144586, 9639555, 10047787 and 3 more]; GPX7 [PMID 8144586, 22157330]; GPX8 [PMID 8144586]; LPO [PMID 265188, 348097, 352945, 396883, 3349029, 7040832 and 25 more]; MAOA [PMID 8144586, 11812236]; MAOB [PMID 8144586, 8920635, 9653080, 10344773, 12072962, 15035803 and 1 more]; PRDX1 [PMID 8144586]; PRDX2 [PMID 8144586]; PXDN [PMID 8144586, 15951440, 19729652, 19764817, 22842973, 22976969 and 2 more]; PXDNL [PMID 8144586]; TPO [PMID 67547, 1722671, 8144586, 19764817].
AOC1 controls consumption of diamine [PMID 8144586].